dioleoylphosphatidic acid
Canis lupus familiaris, Comparative Toxicogenomics Database, MeSH C037657

Dioleoylphosphatidic acid results in increased activity of protein:
- PLCG1 (PMID 2001791)
